MNXR206572: reaction in the MetaNetX namespace

Reaction: 4-hydroperoxy-H4-neuroprostane (MNXM1560444) = 4-hydroxy-D4-neuroprostane (MNXM735066) + H2O (WATER)
Not balanced or not checked.
Compounds:
- 4-hydroperoxy-H4-neuroprostane (MNXM1560444; vmhM:CE6444), C22H31O6, charge -1, SMILES CC/C=C/C/C=C/CC=CC[C@@H]1C2CC(OO2)[C@H]1C=CC(CCC(=O)[O-])OO
- 4-hydroxy-D4-neuroprostane (MNXM735066; chebi:174983), C22H32O5, charge 0, SMILES CC/C=C\C/C=C\C/C=C\CC1C(=O)CC(O)C1/C=C/C(O)CCC(=O)O
- H2O (WATER; mnx:WATER), H2O, charge 0, SMILES [H]O[H]

The same reaction in each source database:
- VMH RE2864C: 2 h + 4-hydroperoxy-H4-neuroprostane => Water + 4-hydroxy-D4-neuroprostane
